CSNK1G2
Organism: Homo sapiens
Identifier: P78368
Protein name: Casein kinase I isoform gamma-2

Regulation collected from pathway and interaction resources:
Signalling regulators without a cited paper, each activates CSNK1G2: AKT1, FGFR4, ITK, MAPK1, PAK1, PTK2, SYK, TNK2 [Wang]; BMPR1B [PhosphoNetworks, Wang]
Signalling regulators without a cited paper, each inhibits CSNK1G2: ICOS [Cui2007, Wang]
Binding partners, no direction known: CSNK1G1 [HINT, IntAct; PMID 32707033, 33961781]; MTA1 [InnateDB, Lit-BM-17; PMID 15077195]

Intercellular roles and location: intracellular, receptor
NetPath pathways: Transforming growth factor beta (TGF-beta) receptor